Recon3D: Valine, leucine, and isoleucine metabolism
Organism: Homo sapiens
52 reactions and 43 genes.

- H+ + (S)-Methylmalonyl Coenzyme A => CO2 + Propanoyl Coenzyme A in the cytosol. Methylmalonyl Coenzyme A Decarboxylase (EC 4.1.1.9), encoded by MLYCD. PMID 12123667, 12955715.
- H+ + (S)-Methylmalonyl Coenzyme A => CO2 + Propanoyl Coenzyme A in the peroxisome. Methylmalonyl Coenzyme A Decarboxylase, Peroxisomal (EC 4.1.1.9), encoded by MLYCD. PMID 12123667, 12955715. JLR peroxisomal isoform - NCD
- NAD+ + (R)-2-Hydroxy-4-Methylpentanoate <=> H+ + NADH + 4-Methyl-2-Oxopentanoate in the cytosol. RE2292 (EC 1.1.1, 1.1.1.345), no gene assigned. PMID 6434570, 6688766.
- Oxygen + 4-Methyl-2-Oxopentanoate => H+ + CO2 + Beta-Hydroxy-Beta-Methylbutyrate in the cytosol. RE1266 (EC 1.13.11), no gene assigned. PMID 11027593.
- 2-Oxoglutarate + L-Leucine <=> L-Glutamate + 4-Methyl-2-Oxopentanoate in the cytosol. Leucine Transaminase (EC 2.6.1.6), encoded by BCAT1. PMID 6933702, 9165094.
- 2-Oxoglutarate + L-Isoleucine <=> L-Glutamate + 3-Methyl-2-Oxopentanoate in the cytosol. Isoleucine Transaminase (EC 2.6.1.42), encoded by BCAT1. PMID 6933702, 9165094.
- H+ + NADH + 3-Methyl-2-Oxopentanoate <=> NAD+ + 2-Hydroxy-3-Methyl-Valerate in the cytosol. Formation of 2-Hydroxy-3-Methyl-Valerate (EC 1.1.1.27), encoded by (LDHB and LDHA) or LDHAL6A or LDHC or LDHA or LDHC or UEVLD or LDHB or LDHAL6B. PMID 1429566. A common clinical finding in maple syrup urine disease (MSUD) is increased concentrations in plasma and urine of valine, leucine, and isoleucine and their branched chain 2-keto- and 2-hydroxy acid metabolites. This is the result of partial, intermittent, or complete loss of activity of one or more components making up the branched chain 2-ketoacid dehydrogenase (BCKD) complex. Restricted oxidative decarboxylation of 2-ketoisovaleric, 2-ketoisocaproic, and 2-keto-3-methylvaleric acids to isobutyryl-CoA, isovaleryl-CoA, and 2-methylbutyryl-CoA, respectively, causes the accumulation of these 2-ke
- 2-Oxoglutarate + L-Valine <=> L-Glutamate + 3-Methyl-2-Oxobutanoate in the cytosol. Valine Transaminase (EC 2.6.1.42), encoded by BCAT1. PMID 6933702, 9165094.
- H+ + NADH + 3-Methyl-2-Oxobutanoate <=> NAD+ + 2-Hydroxy-Isovalerate in the cytosol. Formation of 2-Hydroxy-Isovalerate (EC 1.1.1.27), encoded by (LDHB and LDHA) or LDHAL6A or LDHC or LDHA or LDHC or UEVLD or LDHB or LDHAL6B. PMID 1429566. A common clinical finding in maple syrup urine disease (MSUD) is increased concentrations in plasma and urine of valine, leucine, and isoleucine and their branched chain 2-keto- and 2-hydroxy acid metabolites. This is the result of partial, intermittent, or complete loss of activity of one or more components making up the branched chain 2-ketoacid dehydrogenase (BCKD) complex. Restricted oxidative decarboxylation of 2-ketoisovaleric, 2-ketoisocaproic, and 2-keto-3-methylvaleric acids to isobutyryl-CoA, isovaleryl-CoA, and 2-methylbutyryl-CoA, respectively, causes the accumulation of these 2-ke
- Glycine + Phenylacetyl Coenzyme A => H+ + CoA + Phenylacetylglycine in the cytosol. Glycine N-Acyltransferase, Phenylacetate (EC 2.3.1.13), no gene assigned. PMID 15764292, 7492634, 21167146. Acyl glycines are produced through the action of glycine N-acyltransferase (EC 2.3.1.13) which is an enzyme that catalyzes the chemical reaction:. acyl-CoA + glycine < -- > CoA + N-acylglycine. Phenylacetylglycine or PAG is a glycine conjugate of phenylacetic acid. Phenylacetic acid may arise from exposure to styrene (plastic) or through the consumption of fruits and vegetables. Phenylacetic acid is used in some perfumes, possessing a honey-like odour in low concentrations, and is also used in penicillin G production. PAG is a putative biomarker of phospholipidosis. Urinary PAG is elevated in 
- H2O + Hydroxymethylglutaryl Coenzyme A => H+ + CoA + 3-Hydroxy-3-Methyl-Glutarate in the cytosol. Formation of 3-Hydroxy-3-Methyl-Glutarate, no gene assigned. PMID 11755680, 20470824. 3-Hydroxy-3-methylglutaryl-CoA lyase deficiency is a rare autosomal recessive disorder with the cardinal manifestations of metabolic acidosis without ketonuria, hypoglycemia, and a characteristic pattern of elevated urinary organic acid metabolites, which include 3-hydroxy-3-methylglutaric, 3-methylglutaric, and 3-hydroxyisovaleric acids. Urinary levels of 3-methylcrotonylglycine may be increased. Dicarboxylic aciduria, hepatomegaly, and hyperammonemia may also be observed. Presenting clinical signs include irritability, lethargy, coma, and vomiting (summary by Gibson et al., 1988).
- H+ + NADPH + 3-Methyl-Glutaconate => NADP+ + 3-Methyl-Glutarate in the cytosol. Formation of 3-Methyl-Glutarate, no gene assigned. PMID 20882351, 21050883.
- H2O + 3-Hydroxyisovaleryl Coenzyme A => H+ + CoA + 3-Hydroxyisovaleric Acid in the mitochondrion. Formation of 3-Hydroxy-Isovalerate, no gene assigned. PMID 4684367, 7116632. 3-OH-isovalerate, another major metabolite, is derived through the action of a crtonase on 3-methyl-crotonyl-CoA and the subsequent hydrolysis of the CoA-ester. There is increased excretion of lactate, glutarate, 3-hydroxyisovalerate and 3-methylglutaconate during clinical episodes of propionic acidemia
- 2-Methyl-3-Oxopropanoate + L-Glutamate <=> 2-Oxoglutarate + (S)-3-Aminoisobutyric Acid in the mitochondrion. L-3-Aminoisobutyrate Transaminase, Mitochondrial (EC 2.6.19.4), encoded by ABAT or ABAT.
- 2-Oxoglutarate + L-Isoleucine <=> L-Glutamate + 3-Methyl-2-Oxopentanoate in the mitochondrion. Isoleucine Transaminase, Mitochondrial (EC 2.6.1.42), encoded by BCAT2. PMID 6933702, 9165094.
- NAD+ + CoA + 3-Methyl-2-Oxopentanoate => NADH + CO2 + 2-Methylbutanoyl Coenzyme A in the mitochondrion. 2-Oxoisovalerate Dehydrogenase (Acylating (EC 1.2.1, 1.2.1.25), encoded by (DBT) and (BCKDHB and BCKDHA) and (DLD) or (DBT) and (DLD) and (BCKDHB and BCKDHA). PMID 1429740, 2914958.
- 2-Methylbutanoyl Coenzyme A + FAD => 2-Methylcrotonoyl Coenzyme A + FADH2 in the mitochondrion. Acyl Coenzyme A Dehydrogenase (2-Methylbutanoyl Coenzyme A), Mitochondrial (EC 1.3.99.12), encoded by ACADSB or ACADM. PMID 11013134.
- H2O + 2-Methylcrotonoyl Coenzyme A <=> (2S,3S)-3-Hydroxy-2-Methylbutanoyl Coenzyme A in the mitochondrion. 2-Methylprop-2-Enoyl Coenzyme A (2-Methylbut-2-Enoyl Coenzyme A), Mitochondrial (EC 4.2.1.17), encoded by ECHS1 or (HADHA and HADHB). PMID 9073515. MM. based on assigned short chain enoyl-CoA hydratase activity
- NAD+ + (2S,3S)-3-Hydroxy-2-Methylbutanoyl Coenzyme A <=> H+ + NADH + 2-Methylacetoacetyl Coenzyme A in the mitochondrion. 3-Hydroxyacyl Coenzyme A Dehydrogenase (2-Methylacetoacetyl Coenzyme A), Mitochondrial (EC 1.1.1.35), encoded by HSD17B10 or EHHADH or HADH. PMID 12872843. MM. inborn deficiency enzyme causes accumulation of substrate 3-hydroxy-2-methylbutyric acid
- CoA + 2-Methylacetoacetyl Coenzyme A <=> Acetyl Coenzyme A + Propanoyl Coenzyme A in the mitochondrion. Acetyl Coenzyme A C-Acetyltransferase, Mitochondrial (EC 2.3.1.9), encoded by ACAT1 or HADHB or ACAA2. PMID 676035. MM. 2-Methyl-3-acetoacetyl-CoA excreted into urine for patients with disease deficiency
- Acetyl Coenzyme A + L-Isoleucine => H+ + CoA + Acetyl Isoleucine (Chemspider Id: 9964364) in the mitochondrion. Acetylation of Isoleucine, no gene assigned. PMID 24816252. metabolome data: actyl-threonine in blood. Similar activity as EC 2.3.1.1 - amino-acid N-acetyltransferase, localization in mitochondrial. One proton added to product side for mass and charge balance.
- Acetyl Coenzyme A + L-Leucine => H+ + CoA + N-Acetylleucine in the mitochondrion. Acetylation of Leucine, no gene assigned. PMID 24816252. metabolome data: actyl-threonine in blood. Similar activity as EC 2.3.1.1 - amino-acid N-acetyltransferase, localization in mitochondrial. One proton added to product side for mass and charge balance.
- Propanoyl Coenzyme A + ATP + Bicarbonate => H+ + ADP + Orthophosphate + (S)-Methylmalonyl Coenzyme A in the mitochondrion. Propionyl Coenzyme A Carboxylase, Mitochondrial (EC 6.4.1.3), encoded by PCCB and PCCA. PMID 3460076, 8188292.
- H+ + (S)-Methylmalonyl Coenzyme A => CO2 + Propanoyl Coenzyme A in the mitochondrion. Methylmalonyl Coenzyme A Decarboxylase, Mitochondrial (EC 4.1.1.9), encoded by MLYCD. PMID 12123667, 12955715. JLR mitochondrial isoform - NCD
- (R)-Methylmalonyl Coenzyme A <=> (S)-Methylmalonyl Coenzyme A in the mitochondrion. Methylmalonyl Coenzyme A Epimerase/Racemase (EC 5.1.99.1), encoded by MCEE. PMID 11481338.
- H2O + (S)-Methylmalonyl Coenzyme A <=> H+ + CoA + Methylmalonate in the mitochondrion. (S)-Methylmalonyl Coenzyme A Hydrolase (EC 3.1.2.17), no gene assigned. PMID 3071714, 6885824.
- H2O + NAD+ + 2-Methyl-3-Oxopropanoate <=> 2 H+ + NADH + Methylmalonate in the mitochondrion. (S)-Methylmalonate Semialdehyde:NAD+ Oxidoreductase Valine, Leucine And Isoleucine Degradation (EC 1.2.1.3), encoded by ALDH3A2 or ALDH2 or ALDH1B1 or ALDH9A1 or ALDH7A1. PMID 10947204, 10989432, 1527093, 16683190, 8120000, 8155713, 8634152, 9787093.
- H2O + (2S,3S)-3-Hydroxy-2-Methylbutanoyl Coenzyme A => H+ + CoA + 2-Methyl-3-Hydroxy-Butyrate in the mitochondrion. Formation of 2-Methyl-3-Hydroxy-Butyrate, no gene assigned. PMID 10755375, 1861461, 8487503. The formation of the normal urinary metabolite 3-hydroxy-2-methylbutanoic acid (HMBA), excreted in abnormally high amounts in beta-ketothiolase deficiency, is not absolutely clarified. Metabolic pathways involving this metabolite are isoleucine catabolism, as well as presumably beta-oxidation of fatty acids and ketogenesis. The latter two pathways are distinguishable in their enantioselectivity. Enantioselective analysis gives further information on interfering metabolic pathways and the selectivity of the enzyme(s) forming HMBA. Different ratios of the stereoisomers of HMBA in control urine s
- 2-Methylbutanoyl Coenzyme A + Ubiquinone-10 <=> 2-Methylcrotonoyl Coenzyme A + Ubiquinol-10 in the mitochondrion. (S)-2-Methylbutanoyl Coenzyme A:Acceptor 2, 3-Oxidoreductase Valine, Leucine And Isoleucine Degradation (EC 1.3.99.12), encoded by (ACADM and ACADSB) or (ACADSB and ACADS). PMID 6401712.
- ATP + Bicarbonate + 2-Methylcrotonoyl Coenzyme A <=> H+ + ADP + Orthophosphate + 2-Methylglutaconyl Coenzyme A in the mitochondrion. Methylcrotonoyl Coenzyme A Carboxylase (EC 6.4.1.4), encoded by MCCC1 or MCCC2. PMID 7059658.
- H2O + 2-Methylglutaconyl Coenzyme A <=> H+ + CoA + 2-Methylglutaconic Acid in the mitochondrion. Methylcrotonoyl Coenzyme A Carboxylase (EC 6.4.1.4), encoded by MCCC1 or MCCC2. PMID 7059658.
- 2-Oxoglutarate + L-Leucine <=> L-Glutamate + 4-Methyl-2-Oxopentanoate in the mitochondrion. Leucine Transaminase, Mitochondrial (EC 2.6.1.6), encoded by BCAT2. PMID 6933702, 9165094.
- NAD+ + CoA + 4-Methyl-2-Oxopentanoate => NADH + CO2 + Isovaleryl Coenzyme A in the mitochondrion. 2-Oxoisovalerate Dehydrogenase (Acylating (EC 1.2.1, 1.2.1.25), encoded by (DBT) and (BCKDHB and BCKDHA) and (DLD) or (DBT) and (DLD) and (BCKDHB and BCKDHA). PMID 1429740, 2914958.
- FAD + Isovaleryl Coenzyme A => FADH2 + 3-Methylbut-2-Enoyl Coenzyme A in the mitochondrion. Acyl Coenzyme A Dehydrogenase (Isovaleryl Coenzyme A), Mitochondrial (EC 1.3.99.10), encoded by IVD. PMID 9214289.
- ATP + Bicarbonate + 3-Methylbut-2-Enoyl Coenzyme A <=> H+ + ADP + Orthophosphate + Trans-3-Methylglutaconyl Coenzyme A in the mitochondrion. Methylcrotonoyl Coenzyme A Carboxylase, Mitochondrial (EC 6.4.1.4), encoded by MCCC1 and MCCC2. PMID 11181649, 11406611.
- H2O + Trans-3-Methylglutaconyl Coenzyme A <=> Hydroxymethylglutaryl Coenzyme A in the mitochondrion. Methylglutaconyl Coenzyme A Hydratase (Reversible), Mitochondrial (EC 4.2.1.18), encoded by AUH. PMID 12434311, 3082934.
- H2O + Trans-3-Methylglutaconyl Coenzyme A => H+ + CoA + 3-Methyl-Glutaconate in the mitochondrion. Formation of 3-Methyl-Glutaconate, no gene assigned. PMID 7603789. The branched-chain organic acid, 3-methylglutaconic acid, is an intermediate (as the CoA thioester) in the leucine degradative pathway as well as the mevalonate shunt, a pathway that links isoprenoid metabolism with mitochondrial acetyl-CoA metabolism. Because the majority of patients with abnormal 3-methylglutaconic aciduria or acidemia appear to have normal leucine metabolism, we have speculated that some patients with 3-methylglutaconic aciduria may have defects of polyisoprenoid or sterol biosynthesis leading to overflow of isoprenoid precursors to 3-methylglutaconate via the mevalonate sh
- Isovaleryl Coenzyme A + Ubiquinone-10 <=> 3-Methylbut-2-Enoyl Coenzyme A + Ubiquinol-10 in the mitochondrion. 3-Methylbutanoyl Coenzyme A: (Acceptor) 2, 3-Oxidoreductase Valine, Leucine And Isoleucine Degradation (EC 1.3.99.10), encoded by ACADM or IVD. PMID 3597357, 9214289.
- 2-Oxoglutarate + L-Valine <=> L-Glutamate + 3-Methyl-2-Oxobutanoate in the mitochondrion. Valine Transaminase, Mitochondiral (EC 2.6.1.42), encoded by BCAT2. PMID 6933702, 9165094.
- NAD+ + CoA + 3-Methyl-2-Oxobutanoate => NADH + CO2 + Isobutyryl Coenzyme A in the mitochondrion. 2-Oxoisovalerate Dehydrogenase (Acylating (EC 1.2.1.25), encoded by (DBT) and (BCKDHB and BCKDHA) and (DLD) or (DBT) and (DLD) and (BCKDHB and BCKDHA). PMID 1429740, 2914958.
- FAD + Isobutyryl Coenzyme A => FADH2 + 2-Methylprop-2-Enoyl Coenzyme A in the mitochondrion. Acyl Coenzyme A Dehydrogenase (Isobutyryl Coenzyme A), Mitochondrial (EC 1.3.99.12), encoded by ACADM or ACAD8. PMID 11013134.
- H2O + 2-Methylprop-2-Enoyl Coenzyme A <=> (S)-3-Hydroxyisobutyryl Coenzyme A in the mitochondrion. 3-Hydroxyacyl Coenzyme A Dehydratase (3-Hydroxyisobutyryl Coenzyme A), Mitochondrial (EC 4.2.1.17), encoded by ECHS1 or (HADHA and HADHB). PMID 9073515. MM. based on assigned short chain enoyl-CoA hydratase activity
- H2O + (S)-3-Hydroxyisobutyryl Coenzyme A => H+ + CoA + 3-Hydroxy-2-Methylpropanoate in the mitochondrion. 3-Hydroxyisobutyryl Coenzyme A Hydrolase, Mitochondrial (EC 3.1.2.4), no gene assigned. PMID 8824301.
- NAD+ + 3-Hydroxy-2-Methylpropanoate <=> H+ + NADH + 2-Methyl-3-Oxopropanoate in the mitochondrion. 3-Hydroxyisobutyrate Dehydrogenase, Mitochondrial (EC 1.1.1.31), encoded by HIBADH. PMID 7527207.
- NAD+ + CoA + 2-Methyl-3-Oxopropanoate => NADH + CO2 + Propanoyl Coenzyme A in the mitochondrion. Methylmalonate-Semialdehyde Dehydrogenase (EC 1.2.1.27), encoded by ALDH6A1. PMID 10947204, 1527093. TV Also converts propanal to propanoyl-CoA
- NAD+ + CoA + 2-Methyl-3-Oxopropanoate => H+ + NADH + (R)-Methylmalonyl Coenzyme A in the mitochondrion. Malonate-Semialdehyde Dehydrogenase (Acetylating), Mitochondrial (EC 1.2.1.18), no gene assigned. PMID 1527093. MM. biochemical activity measured in rat, sequence similarity found in human
- (R)-Methylmalonyl Coenzyme A <=> Succinyl Coenzyme A in the mitochondrion. Methylmalonyl Coenzyme A Mutase (EC 5.4.99.2), encoded by MMUT. PMID 8990001.
- Acetoacetate + Succinyl Coenzyme A => Acetoacetyl Coenzyme A + Succinate in the mitochondrion. 3-Oxoacid Coa-Transferase (EC 2.8.3.5), encoded by OXCT1 or OXCT2. PMID 10964512, 11756565.
- H2O + 2-Methylprop-2-Enoyl Coenzyme A => 3-Hydroxyisobutyryl Coenzyme A in the mitochondrion. (S)-3-Hydroxyisobutyryl Coenzyme A Hydro-Lyase Valine, Leucine And Isoleucine Degradation (EC 4.2.1.17), encoded by HADHA and EHHADH and ECHS1. PMID 10671535, 12467702.
- Isobutyryl Coenzyme A + Ubiquinone-10 => 2-Methylprop-2-Enoyl Coenzyme A + Ubiquinol-10 in the mitochondrion. 2-Methylpropanoyl Coenzyme A:Oxygen 2, 3-Oxidoreductase Valine, Leucine And Isoleucine Degradation (EC 1.3.99.2), encoded by ACADS. PMID 12855692, 3597357, 6401712, 6874697.
- Isobutyryl Coenzyme A + Dihydrolipoamide <=> CoA + S-(2-Methylpropanoyl)-Dihydrolipoamide in the mitochondrion. RE3326M (EC 3.3.2.9), encoded by BCKDHB. PMID 2699399, 9665099.
- CoA + S-(2-Methylpropanoyl)-Dihydrolipoamide => Isobutyryl Coenzyme A + Dihydrolipoamide in the mitochondrion. 2-Methylpropanoyl Coenzyme A:Enzyme N6- (Dihydrolipoyl)Lysine S- (2-Methylpropanoyl)Transferase Valine, Leucine And Isoleucine Degradation (EC 2.3.1.168), encoded by DBT. PMID 10966480, 1429740, 1943690, 7963542.

Genes: ABAT, ACAT1, HADHB, ACAA2, ACADSB, ACADM, IVD, ACAD8, ECHS1, HADHA, HSD17B10, EHHADH, HADH, HIBADH, BCAT2, MCCC1, MCCC2, AUH, MLYCD, MCEE, MMUT, ALDH6A1, OXCT1, OXCT2, DBT, BCKDHB, BCKDHA, DLD, PCCB, PCCA, ACADS, ALDH3A2, ALDH2, ALDH1B1, ALDH9A1, ALDH7A1, BCAT1, LDHB, LDHA, LDHAL6A, LDHC, UEVLD, LDHAL6B